# diaminopimelate epimerase (Diaminopimelate epimerase, dapF, UniProt P0A6K1)

Organism: Escherichia coli K-12
EC: 5.1.1.7
Copies in the complex: 2

## Function
Involved in diaminopimelate epimerase activity. LL-2,6-diaminoheptanedioate = meso- diaminoheptanedioate.

## Reactions catalysed
L,L-diaminopimelate => meso-diaminopimelate